Organism: Homo sapiens
Source: HGNC, mainclass

Members (15):
- IL17RD, IL18R1, IL18RAP, IL1R1, IL1RAP, IL1RAPL1, IL1RAPL2, IL1RL1, IL1RL2, MYD88, SARM1, SIGIRR, TICAM1, TICAM2, TIRAP

Category: TIR domain containing